# IGFBP1
Type: protein
Organism: Homo sapiens
Identifier: P08833
Protein name: Insulin-like growth factor-binding protein 1

Curated causal relations that act on it:
1. FOXO (protein family: FOXO6, FOXO3, FOXO4, FOXO1) increases the expression of IGFBP1 by transcriptional regulation (indirect).
  Evidence (PMID 10358076; Homo sapiens): Reporter gene studies in hepg2 hepatoma cells show that fkhr stimulates insulin-like growth factor-binding protein-1 promoter activity through an irs
2. FOXO1 (Forkhead box protein O1) increases the expression of IGFBP1 by transcriptional regulation (indirect).
  Evidence (PMID 10358076; Homo sapiens): Reporter gene studies in hepg2 hepatoma cells show that fkhr stimulates insulin-like growth factor-binding protein-1 promoter activity through an irs
3. HOXB4 (Homeobox protein Hox-B4) increases the expression of IGFBP1 by transcriptional regulation.
  Evidence (PMID 12489992; Homo sapiens): These data showed that Hox genes selectively activate the transcription of theIGFBP-1
4. HOXA10 (Homeobox protein Hox-A10) represses the expression of IGFBP1 by transcriptional regulation (indirect).
  Evidence (PMID 17350963; Homo sapiens, endometrial stromal cell): The functional role of HOXA10 in IGFBP1 expression was further explored using human endometrial stromal cells (HSC). Overexpression of HOXA10 in HSC resulted in a decrease of IGFBP1 mRNA, whereas silencing HOXA10 caused an increase of IGFBP1 mRNA, even in the presence of H + dbcAMP. These data demonstrate that HOXA10 negatively influences IGFBP1 expression in decidualizing cells.